Text mining of the figure suggests these Homo sapiens genes: TPI1, PAEP, PREP, PTPN22, PTK2B, ITGA5, ITGB1, DECR1, HADH, HADHA, AVP, ADH1A, ADH1B, ADH1C, ADH4, ADH5, ADH6, ADH7, ADHFE1

Caption: The key heterologous enzyme KivD (red) catalyses the conversion of 2-ketoisovalerate and 2-ketoisocaproate into isobutylaldehyde and 3-methylbutyraldehyde, respectively, which are subsequently converted into isobutanol and 3-methyl-1-butanol by Synechocystis alcohol dehydrogenase (Adh). Genes (blue) targeted by the CRISPRa system were selected to enhance pyruvate formation and NADPH regeneration, hypothesised as key bottlenecks for IB/3M1B biosynthesis. Adh alcohol dehydrogenase, CBB cycle Calvin-Benson-Bassham cycle, DHAP dihydroxyacetone phosphate, FNR ferredoxin-NADP+ oxidoreductase, G3P glyceraldehyde-3-phosphate, KivD α-ketoisovalerate decarboxylase, ME malic enzyme, PEP phosphoenolpyruvate, PK pyruvate kinase, PntAB pyridine nucleotide transhydrogenase, PSI photosystem I, TCA cycle tricarboxylic acid cycle
Paper: Development of a CRISPR activation system for targeted gene upregulation in Synechocystis sp. PCC 6803. Barbara Bourgade, et al. Commun Biol. 2025;8(NA). PMC12095680, F6
Pathway figure: Simplified biosynthetic pathway for isobutanol and 3-methyl-1-butanol formation in Synechocystis
